Organism: Listeria monocytogenes serotype 4b (strain CLIP80459)

Member: Acyl carrier protein, gene acpP (Lm4b_01822), UniProt C1KWA5
  Location: Cytoplasm
  Function: Carrier of the growing fatty acid chain in fatty acid biosynthesis.
  Evidence for the pathway: by sequence model

Pathway: fatty acid biosynthesis (lipid metabolism) in Listeria monocytogenes serotype 4b (strain CLIP80459).
